A human gene variant entry

Variations
mutations; OmimVar: 150325

Networks
Integrin signaling (nt06548)

Diseases
Pierson syndrome (H00576)
Nephrotic syndrome (H01657)

The variant described above: LAMB2 mutation
KEGG variant 3913v1, Homo sapiens
Type: Loss of function
Gene: LAMB2  laminin subunit beta 2

References
Zenker M et al. Human laminin beta2 deficiency causes congenital nephrosis with mesangial sclerosis and distinct eye abnormalities. Hum Mol Genet 13:2625-32 (2004) doi:10.1093/hmg/ddh284
Hasselbacher K et al. Recessive missense mutations in LAMB2 expand the clinical spectrum of LAMB2-associated disorders. Kidney Int 70:1008-12 (2006) doi:10.1038/sj.ki.5001679
